Relations of Homo sapiens SLC25A2 in HumanCyc, through Pathway Commons
The pairs below are inferred automatically from reactions and complexes. Any citations are for those, not for the pair itself.

SLC25A2 catalyses a step that follows the step catalysed by ARG1 [PMID 1008818, 2241902, 2515788, 7649538, 10369256, 12807890 and 3 more]; ARG2 [PMID 9144563, 11370664, 14598172, 16128822]; GATM [PMID 3800397, 8547310, 14598172].
SLC25A2 controls transport of the chemical L-ornithinium(1+) [PMID 10369256, 12807890, 12948741].